sirtinol
Macaca mulatta, Comparative Toxicogenomics Database, MeSH C439060

Interactions in context:
- sirtinol inhibits the reaction [cobaltous chloride results in increased expression of EPA1 protein] (PMID 22275802)
- sirtinol inhibits the reaction [cobaltous chloride results in increased expression of RELA protein] (PMID 22275802)
- [cobaltous chloride co-treated with sirtinol] results in decreased expression of SIRT1 protein (PMID 22275802)
- sirtinol inhibits the reaction [cobaltous chloride results in increased expression of VEGFA protein] (PMID 22275802)
